MNXR198821: FMN reductase [NAD(P)H]

Reaction: NADH (MNXM10) + FMN (MNXM1364148) + 2 H(+) (MNXM1) = FMNH2 (MNXM1107623) + NAD(+) (MNXM8)
Mass and charge balanced.
Compounds:
- NADH (MNXM10; chebi:57945), C21H27N7O14P2, charge -2, SMILES NC(=O)C1=CN([C@@H]2O[C@H](COP(=O)([O-])OP(=O)([O-])OC[C@H]3O[C@@H](N4C=NC5=C4N=CN=C5N)[C@H](O)[C@@H]3O)[C@@H](O)[C@H]2O)C=CC1
- FMN (MNXM1364148; chebi:58210), C17H18N4O9P, charge -3, SMILES CC1=C(C)C=C2C(=C1)N=C1C(=O)[N-]C(=O)N=C1N2C[C@H](O)[C@H](O)[C@H](O)COP(=O)([O-])[O-]
- H(+) (MNXM1; mnx:PROTON), H, charge 1, SMILES [H+]
- FMNH2 (MNXM1107623; chebi:57618), C17H21N4O9P, charge -2, SMILES CC1=C(C)C=C2C(=C1)NC1=C(NC(=O)NC1=O)N2C[C@H](O)[C@H](O)[C@H](O)COP(=O)([O-])[O-]
- NAD(+) (MNXM8; chebi:57540), C21H26N7O14P2, charge -1, SMILES NC(=O)C1=CC=C[N+]([C@@H]2O[C@H](COP(=O)([O-])OP(=O)([O-])OC[C@H]3O[C@@H](N4C=NC5=C4N=CN=C5N)[C@H](O)[C@@H]3O)[C@@H](O)[C@H]2O)=C1
EC numbers: 1.5.1.39 (FMN reductase [NAD(P)H]); 1.5.1.42 (FMN reductase (NADH))

The same reaction in each source database:
- MetaCyc RXN-9510: FMNH2 + NAD+ <= FMN + NADH + 2 H+
- Rhea 21620: FMNH2 + NAD(+) = FMN + NADH + 2 H(+)
